# Slc1a5
Organism: Mus musculus
Protein name: Neutral amino acid transporter B(0)

Ligands in cell-cell communication lists:
1. Cdh1 (Cadherin-1): listed by NicheNet v1; predicted
2. F2 (Prothrombin): listed by Yuzwa 2016
3. Itgb1 (Integrin beta-1): listed by NicheNet v1; predicted
4. L-Asparagine: listed by MEBOCOST; metabolite transporter; PMID 33420487
5. L-Glutamic acid: listed by MEBOCOST; metabolite transporter; PMID 29208682
6. L-Glutamine: listed by MEBOCOST; metabolite transporter; PMID 31535081, 30452920, 33953707, 34525179, 27154413, 25683269, 31881361, 28798141, 28507054, 25337245, 23213057, 32438035, 30025811, 33632871, 30935948, 33505538, 32422185, 30470977, 30671766, 25759021, 32747796, 31150647, 34054543, 31668020, 29208682, 32996252, 29542325, 30541099, 30071532, 34075790, 31866442, 26724577, 27055152, 33457003, 29337138, 32021249
7. L-Leucine: listed by MEBOCOST; metabolite transporter; PMID 33953707, 30071532, 30470977
8. L-Serine: listed by MEBOCOST; metabolite transporter; PMID 33269112
9. Lgals3 (Galectin-3): listed by NicheNet v1; predicted
10. PF4V1: listed by Yuzwa 2016
11. Ppbp: listed by Yuzwa 2016
12. Ttr (Transthyretin): listed by Yuzwa 2016